Relations of Homo sapiens 1-methylpyrrolinium in Recon X, through Pathway Commons
The pairs below are inferred automatically from reactions and complexes. Any citations are for those, not for the pair itself.

1-methylpyrrolinium is produced from N-methylputrescinium(2+) [PMID 2051998, 3111885].